Phosphatidylinositol 3,4,5-trisphosphate 5-phosphatase 2 (gene INPPL1, UniProt O15357, HMDBP03264, locus 11q13); also called INPPL-1, Inositol polyphosphate phosphatase-like protein 1, Protein 51C, SH2 domain-containing inositol phosphatase 2, SH2 domain-containing inositol-5'-phosphatase 2, SHIP-2, SH2 domain-containing inositol 5'-phosphatase 2

Organism: Homo sapiens
Type: enzyme
EC: 3.1.3.86
Location: Cytoplasm; Cytoplasm; Peripheral membrane protein; Membrane; cytoskeleton; cytosol; actin patch
General function: Involved in inositol or phosphatidylinositol phosphatase activity
Specific function: Phosphatidylinositol (PtdIns) phosphatase that specifically hydrolyzes the 5-phosphate of phosphatidylinositol-3,4,5-trisphosphate (PtdIns(3,4,5)P3) to produce PtdIns(3,4)P2, thereby negatively regulating the PI3K (phosphoinositide 3-kinase) pathways. Plays a central role in regulation of PI3K-dependent insulin signaling, although the precise molecular mechanisms and signaling pathways remain unclear. While overexpression reduces both insulin-stimulated MAP kinase and Akt activation, its absence does not affect insulin signaling or GLUT4 trafficking. Confers resistance to dietary obesity. May act by regulating AKT2, but not AKT1, phosphorylation at the plasma membrane. Part of a signaling pathway that regulates actin cytoskeleton remodeling. Required for the maintenance and dynamic remodeling of actin structures as well as in endocytosis, having a major impact on ligand-induced EGFR internalization and degradation. Participates in regulation of cortical and submembraneous actin by hydrolyzing PtdIns(3,4,5)P3 thereby regulating membrane ruffling. Regulates cell adhesion and cell spreading. Required for HGF-mediated lamellipodium formation, cell scattering and spreading. Acts as a negative regulator of EPHA2 receptor endocytosis by inhibiting via PI3K-dependent Rac1 activation. Acts as a regulator of neuritogenesis by regulating PtdIns(3,4,5)P3 level and is required to form an initial protrusive pattern, and later, maintain proper neurite outgrowth. Acts as a negative regulator of the FC-gamma-RIIA receptor (FCGR2A). Mediates signaling from the FC-gamma-RIIB receptor (FCGR2B), playing a central role in terminating signal transduction from activating immune/hematopoietic cell receptor systems. Involved in EGF signaling pathway. Upon stimulation by EGF, it is recruited by EGFR and dephosphorylates PtdIns(3,4,5)P3. Plays a negative role in regulating the PI3K-PKB pathway, possibly by inhibiting PKB activity. Down-regulates Fc-gamma-R-mediated phagocytosis in macrophages independently of INPP5D/SHIP1. In macrophages, down-regulates NF-kappa-B-dependent gene transcription by regulating macrophage colony-stimulating factor (M-CSF)-induced signaling. May also hydrolyze PtdIns(1,3,4,5)P4, and could thus affect the levels of the higher inositol polyphosphates like InsP6.
Domains: SH2 (PF00017), SAM_2 (PF07647), Exo_endo_phos (PF03372)

Reactions
1-phosphatidyl-1D-myo-inositol 3,4,5-triphosphate + Water = 1-phosphatidyl-1D-myo-inositol 3,4-diphosphate + Phosphate (experimental data)
Phosphatidylinositol-3,4,5-trisphosphate + Water = 1-Phosphatidyl-1D-myo-inositol 3,4-bisphosphate + Phosphate (experimental data; R09827)

Associated metabolites
Phosphatidylinositol-3,4,5-trisphosphate; PI(16:0/16:0); PI(16:0/16:1(9Z)); PI(16:0/16:2(9Z,12Z)); PI(16:0/18:0); PI(16:0/18:1(11Z)); PI(16:0/18:1(9Z)); PI(16:0/18:2(9Z,12Z)); PI(16:0/20:0); PI(16:0/20:2(11Z,14Z)); PI(16:0/20:3(5Z,8Z,11Z)); PI(16:0/20:3(8Z,11Z,14Z)); PI(16:0/20:4(5Z,8Z,11Z,14Z)); PI(16:0/20:4(8Z,11Z,14Z,17Z)); PI(16:0/22:2(13Z,16Z)); PI(16:0/22:3(10Z,13Z,16Z)); PI(16:0/22:4(10Z,13Z,16Z,19Z)); PI(16:0/22:4(7Z,10Z,13Z,16Z)); PI(16:0/22:5(4Z,7Z,10Z,13Z,16Z)); PI(16:0/22:5(7Z,10Z,13Z,16Z,19Z)); PI(16:1(9Z)/16:0); PI(16:1(9Z)/16:1(9Z)); PI(16:1(9Z)/18:0); PI(16:1(9Z)/18:1(11Z)); PI(16:1(9Z)/18:1(9Z)); PI(16:2(9Z,12Z)/16:0); PI(16:2(9Z,12Z)/18:0); PI(16:2(9Z,12Z)/22:3(10Z,13Z,16Z)); PI(18:0/16:0); PI(18:0/16:1(9Z)); PI(18:0/16:2(9Z,12Z)); PI(18:0/18:0); PI(18:0/18:2(9Z,12Z)); PI(18:0/18:3(6Z,9Z,12Z)); PI(18:0/18:3(9Z,12Z,15Z)); PI(18:0/20:2(11Z,14Z)); PI(18:0/20:3(5Z,8Z,11Z)); PI(18:0/20:3(8Z,11Z,14Z)); PI(18:0/20:4(5Z,8Z,11Z,14Z)); PI(18:0/20:4(8Z,11Z,14Z,17Z)); PI(18:0/22:4(10Z,13Z,16Z,19Z)); PI(18:0/22:4(7Z,10Z,13Z,16Z)); PI(18:0/22:5(4Z,7Z,10Z,13Z,16Z)); PI(18:0/22:5(7Z,10Z,13Z,16Z,19Z)); PI(18:0/22:6(4Z,7Z,10Z,13Z,16Z,19Z)); PI(18:1(11Z)/16:0); PI(18:1(11Z)/16:1(9Z)); PI(18:1(11Z)/18:1(11Z)); PI(18:1(11Z)/18:1(9Z)); PI(18:1(11Z)/18:2(9Z,12Z)); PI(18:1(11Z)/18:3(6Z,9Z,12Z)); PI(18:1(11Z)/18:3(9Z,12Z,15Z)); PI(18:1(11Z)/20:1(11Z)); PI(18:1(11Z)/20:3(5Z,8Z,11Z)); PI(18:1(11Z)/20:3(8Z,11Z,14Z)); PI(18:1(11Z)/20:4(5Z,8Z,11Z,14Z)); PI(18:1(11Z)/20:4(8Z,11Z,14Z,17Z)); PI(18:1(9Z)/16:0); PI(18:1(9Z)/16:1(9Z)); PI(18:1(9Z)/18:1(11Z)); PI(18:1(9Z)/18:1(9Z)); PI(18:1(9Z)/18:2(9Z,12Z)); PI(18:1(9Z)/18:3(6Z,9Z,12Z)); PI(18:1(9Z)/18:3(9Z,12Z,15Z)); PI(18:1(9Z)/20:1(11Z)); PI(18:1(9Z)/20:3(5Z,8Z,11Z)); PI(18:1(9Z)/20:3(8Z,11Z,14Z)); PI(18:1(9Z)/20:4(5Z,8Z,11Z,14Z)); PI(18:1(9Z)/20:4(8Z,11Z,14Z,17Z)); PI(18:2(9Z,12Z)/16:0); PI(18:2(9Z,12Z)/18:0); PI(18:2(9Z,12Z)/18:1(11Z)); PI(18:2(9Z,12Z)/18:1(9Z)); PI(18:2(9Z,12Z)/18:2(9Z,12Z)); PI(18:2(9Z,12Z)/20:0); PI(18:2(9Z,12Z)/20:1(11Z)); PI(18:2(9Z,12Z)/20:2(11Z,14Z)); PI(18:2(9Z,12Z)/20:3(5Z,8Z,11Z)); PI(18:2(9Z,12Z)/20:3(8Z,11Z,14Z)); PI(18:2(9Z,12Z)/22:2(13Z,16Z)); PI(18:2(9Z,12Z)/22:3(10Z,13Z,16Z)); PI(18:3(6Z,9Z,12Z)/18:0); PI(18:3(6Z,9Z,12Z)/18:1(11Z)); PI(18:3(6Z,9Z,12Z)/18:1(9Z)); PI(18:3(6Z,9Z,12Z)/22:3(10Z,13Z,16Z)); PI(18:3(9Z,12Z,15Z)/18:0); PI(18:3(9Z,12Z,15Z)/18:1(11Z)); PI(18:3(9Z,12Z,15Z)/18:1(9Z)); PI(18:3(9Z,12Z,15Z)/22:3(10Z,13Z,16Z)); PI(20:0/16:0); PI(20:0/18:2(9Z,12Z)); PI(20:0/20:3(8Z,11Z,14Z)); PI(20:0/20:4(5Z,8Z,11Z,14Z)); PI(20:1(11Z)/18:1(11Z)); PI(20:1(11Z)/18:1(9Z)); PI(20:1(11Z)/18:2(9Z,12Z)); PI(20:1(11Z)/20:4(5Z,8Z,11Z,14Z)); PI(20:1(11Z)/20:4(8Z,11Z,14Z,17Z)); PI(20:2(11Z,14Z)/16:0); PI(20:2(11Z,14Z)/18:0); PI(20:2(11Z,14Z)/18:2(9Z,12Z)); PI(20:2(11Z,14Z)/20:2(11Z,14Z)); PI(20:3(5Z,8Z,11Z)/16:0); PI(20:3(5Z,8Z,11Z)/18:0); PI(20:3(5Z,8Z,11Z)/18:1(11Z)); PI(20:3(5Z,8Z,11Z)/18:1(9Z)); PI(20:3(5Z,8Z,11Z)/18:2(9Z,12Z)); PI(20:3(5Z,8Z,11Z)/20:3(5Z,8Z,11Z)); PI(20:3(5Z,8Z,11Z)/20:3(8Z,11Z,14Z)); PI(20:3(8Z,11Z,14Z)/16:0); PI(20:3(8Z,11Z,14Z)/18:0); PI(20:3(8Z,11Z,14Z)/18:1(11Z)); PI(20:3(8Z,11Z,14Z)/18:1(9Z)); PI(20:3(8Z,11Z,14Z)/18:2(9Z,12Z)); PI(20:3(8Z,11Z,14Z)/20:3(5Z,8Z,11Z)); PI(20:3(8Z,11Z,14Z)/20:3(8Z,11Z,14Z)); PI(20:4(5Z,8Z,11Z,14Z)/16:0); PI(20:4(5Z,8Z,11Z,14Z)/18:0); PI(20:4(5Z,8Z,11Z,14Z)/18:1(11Z)); PI(20:4(5Z,8Z,11Z,14Z)/18:1(9Z)); PI(20:4(5Z,8Z,11Z,14Z)/20:0); PI(20:4(5Z,8Z,11Z,14Z)/20:1(11Z)); PI(20:4(8Z,11Z,14Z,17Z)/16:0); PI(20:4(8Z,11Z,14Z,17Z)/18:0); PI(20:4(8Z,11Z,14Z,17Z)/18:1(11Z)); PI(20:4(8Z,11Z,14Z,17Z)/18:1(9Z)); PI(20:4(8Z,11Z,14Z,17Z)/20:0); PI(20:4(8Z,11Z,14Z,17Z)/20:1(11Z)); PI(22:2(13Z,16Z)/16:0); PI(22:2(13Z,16Z)/18:2(9Z,12Z)); PI(22:3(10Z,13Z,16Z)/16:0); PI(22:3(10Z,13Z,16Z)/16:2(9Z,12Z)); PI(22:3(10Z,13Z,16Z)/18:2(9Z,12Z)); PI(22:3(10Z,13Z,16Z)/18:3(6Z,9Z,12Z)); PI(22:3(10Z,13Z,16Z)/18:3(9Z,12Z,15Z)); PI(22:4(10Z,13Z,16Z,19Z)/16:0); PI(22:4(10Z,13Z,16Z,19Z)/18:0); PI(22:4(7Z,10Z,13Z,16Z)/16:0); PI(22:4(7Z,10Z,13Z,16Z)/18:0); PI(22:5(4Z,7Z,10Z,13Z,16Z)/16:0); PI(22:5(4Z,7Z,10Z,13Z,16Z)/18:0); PI(22:5(7Z,10Z,13Z,16Z,19Z)/16:0); PI(22:5(7Z,10Z,13Z,16Z,19Z)/18:0); PI(22:6(4Z,7Z,10Z,13Z,16Z,19Z)/18:0); PIP(16:0/22:4(10Z,13Z,16Z,19Z)); PIP(16:0/18:0); PIP(16:0/18:1(11Z)); PIP[3'](16:0/18:1(9Z)); PIP(16:0/18:2(9Z,12Z)); PIP(16:0/20:1(11Z)); PIP(16:0/20:2(11Z,14Z)); PIP(16:0/20:3(5Z,8Z,11Z)); PIP(16:0/20:3(8Z,11Z,14Z)); PIP(16:0/20:4(5Z,8Z,11Z,14Z)); PIP(16:0/20:4(8Z,11Z,14Z,17Z)); PIP(16:0/22:2(13Z,16Z)); PIP(16:0/22:4(7Z,10Z,13Z,16Z)); PIP(16:0/22:5(4Z,7Z,10Z,13Z,16Z)); PIP(16:0/22:5(7Z,10Z,13Z,16Z,19Z)); PIP(16:1(9Z)/16:1(9Z)); PIP(16:1(9Z)/18:0); PIP(16:1(9Z)/18:1(11Z)); PIP(16:1(9Z)/18:1(9Z)); PIP(16:2(9Z,12Z)/16:0); PIP(16:2(9Z,12Z)/18:0); PIP(16:2(9Z,12Z)/22:3(10Z,13Z,16Z)); PIP(18:0/16:0); PIP(18:0/16:1(9Z)); PIP(18:0/16:2(9Z,12Z)); PIP(18:0/18:1(11Z)); PIP(18:0/18:1(9Z)); PIP(18:0/18:2(9Z,12Z)); PIP(18:0/18:3(6Z,9Z,12Z)); PIP(18:0/18:3(9Z,12Z,15Z)); PIP(18:0/20:3(5Z,8Z,11Z)); PIP(18:0/20:3(8Z,11Z,14Z)); PIP(18:0/20:4(5Z,8Z,11Z,14Z)); PIP(18:0/20:4(8Z,11Z,14Z,17Z)); PIP(18:1(11Z)/16:0); PIP(18:1(11Z)/16:1(9Z)); PIP(18:1(11Z)/18:0); PIP(18:1(11Z)/18:1(11Z)); PIP(18:1(11Z)/18:1(9Z)); PIP(18:1(11Z)/18:2(9Z,12Z)); PIP(18:1(11Z)/18:3(6Z,9Z,12Z)); PIP(18:1(11Z)/20:3(5Z,8Z,11Z)); PIP(18:1(11Z)/20:3(8Z,11Z,14Z)); PIP(18:1(11Z)/20:4(5Z,8Z,11Z,14Z)); PIP(18:1(11Z)/20:4(8Z,11Z,14Z,17Z)); PIP(18:1(15Z)/20:1(11Z)); PIP(18:1(9Z)/16:0); PIP(18:1(9Z)/16:1(9Z)); PIP(18:1(9Z)/18:0); PIP(18:1(9Z)/18:1(11Z)); PIP(18:1(9Z)/18:1(9Z)); PIP(18:1(9Z)/18:2(9Z,12Z)); PIP(18:1(9Z)/20:1(11Z)); PIP(18:1(9Z)/20:3(5Z,8Z,11Z)); PIP(18:1(9Z)/20:3(8Z,11Z,14Z)); PIP(18:1(9Z)/20:4(5Z,8Z,11Z,14Z)); PIP(18:1(9Z)/20:4(8Z,11Z,14Z,17Z)); PIP(18:1(9Z)/18:3(6Z,9Z,12Z)); PIP(18:2(9Z,12Z)/16:0); PIP(18:2(9Z,12Z)/18:0); PIP(18:2(9Z,12Z)/18:1(11Z)); PIP(18:2(9Z,12Z)/18:1(9Z)); PIP(18:2(9Z,12Z)/18:2(9Z,12Z)); PIP(18:2(9Z,12Z)/20:0); PIP(18:2(9Z,12Z)/20:1(11Z)); PIP(18:2(9Z,12Z)/20:2(11Z,14Z)); PIP(18:2(9Z,12Z)/20:3(5Z,8Z,11Z)); PIP(18:2(9Z,12Z)/20:3(8Z,11Z,14Z)); PIP(18:3(6Z,9Z,12Z)/18:0); PIP(18:3(6Z,9Z,12Z)/18:1(11Z)); PIP(18:3(6Z,9Z,12Z)/18:1(9Z)); PIP(18:3(9Z,12Z,15Z)/18:0); PIP(20:0/18:2(9Z,12Z)); PIP(20:1(11Z)/16:0); PIP(20:1(11Z)/18:1(11Z)); PIP(20:1(11Z)/18:1(9Z)); PIP(20:1(11Z)/18:2(9Z,12Z)); PIP(20:2(11Z,14Z)/18:0); PIP(20:2(11Z,14Z)/16:0); PIP(20:2(11Z,14Z)/18:2(9Z,12Z)); PIP(20:3(5Z,8Z,11Z)/16:0); PIP(20:3(5Z,8Z,11Z)/18:0); PIP(20:3(5Z,8Z,11Z)/18:1(11Z)); PIP(20:3(5Z,8Z,11Z)/18:1(9Z)); PIP(20:3(5Z,8Z,11Z)/18:2(9Z,12Z)); PIP(20:3(8Z,11Z,14Z)/16:0); PIP(20:3(8Z,11Z,14Z)/18:0); PIP(20:3(8Z,11Z,14Z)/18:1(11Z)); PIP(20:3(8Z,11Z,14Z)/18:1(9Z)); PIP(20:3(8Z,11Z,14Z)/18:2(9Z,12Z)); PIP(20:4(5Z,8Z,11Z,14Z)/16:0); PIP(20:4(5Z,8Z,11Z,14Z)/18:0); PIP(20:4(5Z,8Z,11Z,14Z)/18:1(11Z)); PIP(20:4(5Z,8Z,11Z,14Z)/18:1(9Z)); PIP(20:4(8Z,11Z,14Z,17Z)/16:0); PIP(20:4(8Z,11Z,14Z,17Z)/18:0); PIP(20:4(8Z,11Z,14Z,17Z)/18:1(11Z)); PIP(20:4(8Z,11Z,14Z,17Z)/18:1(9Z)); PIP(22:2(13Z,16Z)/16:0); PIP(22:3(10Z,13Z,16Z)/16:2(9Z,12Z)); PIP(22:4(10Z,13Z,16Z,19Z)/16:0); PIP(22:4(7Z,10Z,13Z,16Z)/16:0); PIP(22:5(4Z,7Z,10Z,13Z,16Z)/16:0); PIP(22:5(7Z,10Z,13Z,16Z,19Z)/16:0); PIP2(16:0/16:0); PIP2(16:0/16:1(9Z)); PIP2(16:0/16:2(9Z,12Z)); PIP2(16:0/18:0); PIP2(16:0/18:1(11Z)); PIP2(16:0/18:1(9Z)); PIP2(16:0/18:2(9Z,12Z)); PIP2(16:0/20:1(11Z)); PIP2(16:0/20:2(11Z,14Z)); PIP2(16:0/20:3(5Z,8Z,11Z)); PIP2(16:0/20:3(8Z,11Z,14Z)); PIP2(16:0/20:4(5Z,8Z,11Z,14Z)); PIP2(16:0/20:4(8Z,11Z,14Z,17Z)); PIP2(16:0/22:2(13Z,16Z)); PIP2(16:0/22:3(10Z,13Z,16Z)); PIP2(16:0/22:4(10Z,13Z,16Z,19Z)); PIP2(16:0/22:4(7Z,10Z,13Z,16Z)); PIP2(16:0/22:5(4Z,7Z,10Z,13Z,16Z)); PIP2(16:0/22:5(7Z,10Z,13Z,16Z,19Z)); PIP2(16:1(9Z)/16:0); PIP2(16:1(9Z)/16:1(9Z)); PIP2(16:1(9Z)/18:0); PIP2(16:1(9Z)/18:1(11Z)); PIP2(16:1(9Z)/18:1(9Z)); PIP2(16:2(9Z,12Z)/16:0); PIP2(16:2(9Z,12Z)/18:0); PIP2(16:2(9Z,12Z)/22:3(10Z,13Z,16Z)); PIP2(18:0/16:0); PIP2(18:0/16:1(9Z)); PIP2(18:0/16:2(9Z,12Z)); PIP2(18:0/18:1(11Z)); PIP2(18:0/18:1(9Z)); PIP2(18:0/18:2(9Z,12Z)); PIP2(18:0/18:3(6Z,9Z,12Z)); PIP2(18:0/18:3(9Z,12Z,15Z)); PIP2(18:0/20:2(11Z,14Z)); PIP2(18:0/20:3(5Z,8Z,11Z)); PIP2(18:0/20:3(8Z,11Z,14Z)); PIP2(18:0/20:4(5Z,8Z,11Z,14Z)); PIP2(18:0/20:4(8Z,11Z,14Z,17Z)); PIP2(18:1(11Z)/16:0); PIP2(18:1(11Z)/16:1(9Z)); PIP2(18:1(11Z)/18:0); PIP2(18:1(11Z)/18:1(11Z)); PIP2(18:1(11Z)/18:1(9Z)); PIP2(18:1(11Z)/18:2(9Z,12Z)); PIP2(18:1(11Z)/18:3(6Z,9Z,12Z)); PIP2(18:1(11Z)/18:3(9Z,12Z,15Z)); PIP2(18:1(11Z)/20:1(11Z)); PIP2(18:1(11Z)/20:3(5Z,8Z,11Z)); PIP2(18:1(11Z)/20:3(8Z,11Z,14Z)); PIP2(18:1(11Z)/20:4(5Z,8Z,11Z,14Z)); PIP2(18:1(11Z)/20:4(8Z,11Z,14Z,17Z)); PIP2(18:1(9Z)/16:0); PIP2(18:1(9Z)/16:1(9Z)); PIP2(18:1(9Z)/18:0); PIP2(18:1(9Z)/18:1(11Z)); PIP2(18:1(9Z)/18:1(9Z)); PIP2(18:1(9Z)/18:2(9Z,12Z)); PIP2(18:1(9Z)/18:3(6Z,9Z,12Z)); PIP2(18:1(9Z)/18:3(9Z,12Z,15Z)); PIP2(18:1(9Z)/20:1(11Z)); PIP2(18:1(9Z)/20:3(5Z,8Z,11Z)); PIP2(18:1(9Z)/20:3(8Z,11Z,14Z)); PIP2(18:1(9Z)/20:4(5Z,8Z,11Z,14Z)); PIP2(18:1(9Z)/20:4(8Z,11Z,14Z,17Z)); PIP2(18:2(9Z,12Z)/16:0); PIP2(18:2(9Z,12Z)/18:0); PIP2(18:2(9Z,12Z)/18:1(11Z)); PIP2(18:2(9Z,12Z)/18:1(9Z)); PIP2(18:2(9Z,12Z)/18:2(9Z,12Z)); PIP2(18:2(9Z,12Z)/20:0); PIP2(18:2(9Z,12Z)/20:1(11Z)); PIP2(18:2(9Z,12Z)/20:2(11Z,14Z)); PIP2(18:2(9Z,12Z)/20:3(5Z,8Z,11Z)); PIP2(18:2(9Z,12Z)/20:3(8Z,11Z,14Z)); PIP2(18:3(6Z,9Z,12Z)/18:0); PIP2(18:3(6Z,9Z,12Z)/18:1(11Z)); PIP2(18:3(6Z,9Z,12Z)/18:1(9Z)); PIP2(18:3(9Z,12Z,15Z)/18:0); PIP2(18:3(9Z,12Z,15Z)/18:1(11Z)); PIP2(18:3(9Z,12Z,15Z)/18:1(9Z)); PIP2(20:0/18:2(9Z,12Z)); PIP2(20:1(11Z)/16:0); PIP2(20:1(11Z)/18:1(11Z)); PIP2(20:1(11Z)/18:1(9Z)); PIP2(20:1(11Z)/18:2(9Z,12Z)); PIP2(20:2(11Z,14Z)/16:0); PIP2(20:2(11Z,14Z)/18:0); PIP2(20:2(11Z,14Z)/18:2(9Z,12Z)); PIP2(20:3(5Z,8Z,11Z)/16:0); PIP2(20:3(5Z,8Z,11Z)/18:0); PIP2(20:3(5Z,8Z,11Z)/18:1(11Z)); PIP2(20:3(5Z,8Z,11Z)/18:1(9Z)); PIP2(20:3(5Z,8Z,11Z)/18:2(9Z,12Z)); PIP2(20:3(8Z,11Z,14Z)/16:0); PIP2(20:3(8Z,11Z,14Z)/18:0); PIP2(20:3(8Z,11Z,14Z)/18:1(11Z)); PIP2(20:3(8Z,11Z,14Z)/18:1(9Z)); PIP2(20:3(8Z,11Z,14Z)/18:2(9Z,12Z)); PIP2(20:4(5Z,8Z,11Z,14Z)/16:0); PIP2(20:4(5Z,8Z,11Z,14Z)/18:0); PIP2(20:4(5Z,8Z,11Z,14Z)/18:1(11Z)); PIP2(20:4(5Z,8Z,11Z,14Z)/18:1(9Z)); PIP2(20:4(8Z,11Z,14Z,17Z)/16:0); PIP2(20:4(8Z,11Z,14Z,17Z)/18:0); PIP2(20:4(8Z,11Z,14Z,17Z)/18:1(11Z)); PIP2(20:4(8Z,11Z,14Z,17Z)/18:1(9Z)); PIP2(22:2(13Z,16Z)/16:0); PIP2(22:3(10Z,13Z,16Z)/16:0); PIP2(22:3(10Z,13Z,16Z)/16:2(9Z,12Z)); PIP2(22:4(10Z,13Z,16Z,19Z)/16:0); PIP2(22:4(7Z,10Z,13Z,16Z)/16:0); PIP2(22:5(4Z,7Z,10Z,13Z,16Z)/16:0); PIP2(22:5(7Z,10Z,13Z,16Z,19Z)/16:0); PIP3(16:0/16:0); PIP3(16:0/16:1(9Z)); PIP3(16:0/18:1(11Z)); PIP3(16:0/18:1(9Z)); PIP3(18:0/16:1(9Z)); PIP3(18:0/18:1(11Z)); PIP3(18:0/18:1(9Z)); PIP3(18:1(11Z)/18:1(11Z)); PIP3(18:1(11Z)/18:1(9Z)); PIP3(18:1(11Z)/20:3(5Z,8Z,11Z)); PIP3(18:1(11Z)/20:3(8Z,11Z,14Z)); PIP3(18:1(9Z)/18:1(11Z)); PIP3(18:1(9Z)/18:1(9Z)); PIP3(18:1(9Z)/20:3(5Z,8Z,11Z)); PIP3(18:1(9Z)/20:3(8Z,11Z,14Z)); PIP3(18:2(9Z,12Z)/20:1(11Z)); Phosphate; D-myo-Inositol 1,4-bisphosphate; myo-Inositol 1,3,4,5-tetrakisphosphate; Inositol 1,3,4-trisphosphate; myo-Inositol 1,4,5-trisphosphate; Water; PS(16:0/16:0); PS(18:0/18:1(9Z)); PS(18:0/20:0); PS(18:0/20:4(8Z,11Z,14Z,17Z)); PS(18:0/22:5(7Z,10Z,13Z,16Z,19Z)); PS(18:0/22:6(4Z,7Z,10Z,13Z,16Z,19Z)); PS(14:0/14:0); PS(14:0/14:1(9Z)); PS(14:0/16:0); PS(14:0/16:1(9Z)); PS(14:0/18:0); PS(14:0/18:1(9Z)); PS(14:0/18:2(9Z,12Z)); PS(14:0/18:3(9Z,12Z,15Z)); PS(14:0/20:3(8Z,11Z,14Z)); PS(14:0/20:4(5Z,8Z,11Z,14Z)); PS(14:0/22:6(4Z,7Z,10Z,13Z,16Z,19Z)); PS(14:1(9Z)/14:0); PS(14:1(9Z)/14:1(9Z)); PS(14:1(9Z)/16:0); PS(14:1(9Z)/16:1(9Z)); PS(14:1(9Z)/18:0); PS(14:1(9Z)/18:1(9Z)); PS(14:1(9Z)/18:2(9Z,12Z)); PS(14:1(9Z)/18:3(9Z,12Z,15Z)); PS(14:1(9Z)/20:3(8Z,11Z,14Z)); PS(14:1(9Z)/20:4(5Z,8Z,11Z,14Z)); PS(14:1(9Z)/22:6(4Z,7Z,10Z,13Z,16Z,19Z)); PS(16:0/14:0); PS(16:0/14:1(9Z)); PS(16:0/16:1(9Z)); PS(16:0/18:0); PS(16:0/18:1(9Z)); PS(16:0/18:2(9Z,12Z)); PS(16:0/18:3(9Z,12Z,15Z)); PS(16:0/20:3(8Z,11Z,14Z)); PS(16:0/20:4(5Z,8Z,11Z,14Z)); PS(16:0/22:6(4Z,7Z,10Z,13Z,16Z,19Z)); PS(16:1(9Z)/14:0); PS(16:1(9Z)/14:1(9Z)); PS(16:1(9Z)/16:0); PS(16:1(9Z)/16:1(9Z)); PS(16:1(9Z)/18:0); PS(16:1(9Z)/18:1(9Z)); PS(16:1(9Z)/18:2(9Z,12Z)); PS(16:1(9Z)/18:3(9Z,12Z,15Z)); PS(16:1(9Z)/20:3(8Z,11Z,14Z)); PS(16:1(9Z)/20:4(5Z,8Z,11Z,14Z)); PS(16:1(9Z)/22:6(4Z,7Z,10Z,13Z,16Z,19Z)); PS(18:0/14:0); PS(18:0/14:1(9Z)); PS(18:0/16:0); PS(18:0/16:1(9Z)); PS(18:0/18:0); PS(18:0/18:2(9Z,12Z)); PS(18:0/18:3(9Z,12Z,15Z)); PS(18:0/20:3(8Z,11Z,14Z)); PS(18:0/20:4(5Z,8Z,11Z,14Z)); PS(18:1(9Z)/14:0); PS(18:1(9Z)/14:1(9Z)); PS(18:1(9Z)/16:0); PS(18:1(9Z)/16:1(9Z)); PS(18:1(9Z)/18:0); PS(18:1(9Z)/18:1(9Z)); PS(18:1(9Z)/18:2(9Z,12Z)); PS(18:1(9Z)/18:3(9Z,12Z,15Z)); PS(18:1(9Z)/20:3(8Z,11Z,14Z)); PS(18:1(9Z)/20:4(5Z,8Z,11Z,14Z)); PS(18:1(9Z)/22:6(4Z,7Z,10Z,13Z,16Z,19Z)); PS(18:2(9Z,12Z)/14:0); PS(18:2(9Z,12Z)/14:1(9Z)); PS(18:2(9Z,12Z)/16:0); PS(18:2(9Z,12Z)/16:1(9Z)); PS(18:2(9Z,12Z)/18:0); PS(18:2(9Z,12Z)/18:1(9Z)); PS(18:2(9Z,12Z)/18:2(9Z,12Z)); PS(18:2(9Z,12Z)/18:3(9Z,12Z,15Z)); PS(18:2(9Z,12Z)/20:3(8Z,11Z,14Z)); PS(18:2(9Z,12Z)/20:4(5Z,8Z,11Z,14Z)); PS(18:2(9Z,12Z)/22:6(4Z,7Z,10Z,13Z,16Z,19Z)); PS(18:3(9Z,12Z,15Z)/14:0); PS(18:3(9Z,12Z,15Z)/14:1(9Z)); PS(18:3(9Z,12Z,15Z)/16:0); PS(18:3(9Z,12Z,15Z)/16:1(9Z)); PS(18:3(9Z,12Z,15Z)/18:0); PS(18:3(9Z,12Z,15Z)/18:1(9Z)); PS(18:3(9Z,12Z,15Z)/18:2(9Z,12Z)); PS(18:3(9Z,12Z,15Z)/18:3(9Z,12Z,15Z)); PS(18:3(9Z,12Z,15Z)/20:3(8Z,11Z,14Z)); PS(18:3(9Z,12Z,15Z)/20:4(5Z,8Z,11Z,14Z)); PS(18:3(9Z,12Z,15Z)/22:6(4Z,7Z,10Z,13Z,16Z,19Z)); PS(20:3(8Z,11Z,14Z)/14:0); PS(20:3(8Z,11Z,14Z)/14:1(9Z)); PS(20:3(8Z,11Z,14Z)/16:0); PS(20:3(8Z,11Z,14Z)/16:1(9Z)); PS(20:3(8Z,11Z,14Z)/18:0); PS(20:3(8Z,11Z,14Z)/18:1(9Z)); PS(20:3(8Z,11Z,14Z)/18:2(9Z,12Z)); PS(20:3(8Z,11Z,14Z)/18:3(9Z,12Z,15Z)); PS(20:3(8Z,11Z,14Z)/20:3(8Z,11Z,14Z)); PS(20:3(8Z,11Z,14Z)/20:4(5Z,8Z,11Z,14Z)); PS(20:3(8Z,11Z,14Z)/22:6(4Z,7Z,10Z,13Z,16Z,19Z)); PS(20:4(5Z,8Z,11Z,14Z)/14:0); PS(20:4(5Z,8Z,11Z,14Z)/14:1(9Z)); PS(20:4(5Z,8Z,11Z,14Z)/16:0); PS(20:4(5Z,8Z,11Z,14Z)/16:1(9Z)); PS(20:4(5Z,8Z,11Z,14Z)/18:0); PS(20:4(5Z,8Z,11Z,14Z)/18:1(9Z)); PS(20:4(5Z,8Z,11Z,14Z)/18:2(9Z,12Z)); PS(20:4(5Z,8Z,11Z,14Z)/18:3(9Z,12Z,15Z)); PS(20:4(5Z,8Z,11Z,14Z)/20:3(8Z,11Z,14Z)); PS(20:4(5Z,8Z,11Z,14Z)/20:4(5Z,8Z,11Z,14Z)); PS(20:4(5Z,8Z,11Z,14Z)/22:6(4Z,7Z,10Z,13Z,16Z,19Z)); PS(22:6(4Z,7Z,10Z,13Z,16Z,19Z)/14:0); PS(22:6(4Z,7Z,10Z,13Z,16Z,19Z)/14:1(9Z)); PS(22:6(4Z,7Z,10Z,13Z,16Z,19Z)/16:0); PS(22:6(4Z,7Z,10Z,13Z,16Z,19Z)/16:1(9Z)); PS(22:6(4Z,7Z,10Z,13Z,16Z,19Z)/18:0); PS(22:6(4Z,7Z,10Z,13Z,16Z,19Z)/18:1(9Z)); PS(22:6(4Z,7Z,10Z,13Z,16Z,19Z)/18:2(9Z,12Z)); PS(22:6(4Z,7Z,10Z,13Z,16Z,19Z)/18:3(9Z,12Z,15Z)); PS(22:6(4Z,7Z,10Z,13Z,16Z,19Z)/20:3(8Z,11Z,14Z)); PS(22:6(4Z,7Z,10Z,13Z,16Z,19Z)/20:4(5Z,8Z,11Z,14Z)); PS(22:6(4Z,7Z,10Z,13Z,16Z,19Z)/22:6(4Z,7Z,10Z,13Z,16Z,19Z)); 1,2-Dihexadecanoyl-sn-glycero-3-phospho-(1D-myo-inositol-3,4-bisphosphate)

Pathways
B cell receptor signaling pathway (map04662); Fc gamma R-mediated phagocytosis (map04666); Inositol phosphate metabolism (map00562); Insulin signaling pathway (map04910); Phosphatidylinositol signaling system (map04070)

Gene Ontology
Biological process: phosphatidylinositol phosphorylation; response to insulin stimulus; negative regulation of MAP kinase activity; actin filament organization; negative regulation of cell proliferation; glucose metabolic process; negative regulation of insulin-like growth factor receptor signaling pathway; brain development; cell adhesion; post-embryonic development; response to drug; small molecule metabolic process; negative regulation of platelet-derived growth factor receptor signaling pathway; negative regulation of gene expression; inositol trisphosphate metabolic process; negative regulation of DNA replication; negative regulation of insulin receptor signaling pathway; negative regulation of neuron projection development; endocytosis; phosphatidylinositol biosynthetic process
Cellular component: actin cortical patch; plasma membrane; cytosol; Golgi apparatus; lamellipodium
Function: binding; hydrolase activity, acting on ester bonds; phosphoric ester hydrolase activity; phosphatase activity; protein binding; inositol or phosphatidylinositol phosphatase activity; catalytic activity; hydrolase activity
Molecular function: phosphatidylinositol-3,4,5-trisphosphate binding; hydrolase activity

References
PMID 15489334, PMID 15592455, PMID 18669648, PMID 18691976, PMID 17081983, PMID 18083107, PMID 16554811, PMID 15951569, PMID 19534553, PMID 17389395, PMID 17135240, PMID 12522270, PMID 10194451, PMID 15735664, PMID 16302969, PMID 8530088, PMID 9367831, PMID 9660833, PMID 11016922, PMID 11349134, PMID 11739414, PMID 11158326, PMID 11687594, PMID 12235291, PMID 12504111, PMID 12676785, PMID 12690104, PMID 16824732, PMID 15668240, PMID 17314030, PMID 17219406, PMID 12086927, PMID 15220217, PMID 15687335, PMID 17557929